# DCUN1D3
Organism: Homo sapiens
Identifier: Q8IWE4
Protein name: DCN1-like protein 3

Regulation collected from pathway and interaction resources:
AR (Androgen receptor) regulates transcription of DCUN1D3 [HTRIdb; PMID 20610535]
FOXP3 (Forkhead box protein P3) regulates transcription of DCUN1D3 [HTRIdb; PMID 20554955]
TP73 (Tumor protein p73) regulates transcription of DCUN1D3 [HTRIdb; PMID 21245298]
hsa-miR-93 targets the mRNA of DCUN1D3 [miRTarBase; PMID 36656536]
Binding partners, no direction known: UBE2F [ELM, HINT, Lit-BM-17; PMID 23201271]; UBE2M [DIP, HINT; PMID 19617556, 23201271, 26906416, 28581483]

Intercellular roles and location: intracellular, plasma membrane